Pathway figure: Transforming yeast peroxisomes into microfactories for the efficient production of high-value isoprenoids
Paper: Transforming yeast peroxisomes into microfactories for the efficient production of high-value isoprenoids. Simon Dusséaux, et al. Proc Natl Acad Sci U S A. 2020 Dec 15;117(50):31789-31799. PMC7749339, F1

Caption: Engineering a GPP-synthesizing microfactory in the yeast peroxisome. Conventional production of GPP-derived compounds in yeast relies on the endogenous cytosolic MVA pathway (shown in black). Here, we build an insulated pathway for GPP synthesis in the peroxisome by targeting the complete MVA pathway in the peroxisome (shown in green) and harvesting peroxisomal acetyl-CoA. Introduction of specific monoterpene synthases (SeCamS, SpSabS, ObGerS, MsLimS, ClLimS, PtPinS, ObGerS) in the peroxisome together with the GPP synthase Erg20p(N127W) (also shown in green) leads to strong increase in the production of the corresponding monoterpene scaffolds compared to the cytosol. When the monoterpene synthase and Erg20p(N127W) are targeted in the peroxisome in the absence of a peroxisomal MVA pathway, IPP and DMAPP coming from the cytosol (indicated by black arrows crossing the peroxisomal membrane) can still support synthesis of various monoterpenes, albeit at a lower level. Further oxidation of monoterpene scaffolds by cytochrome P450 enzymes (CrG8OH and MsLimH, also shown in green) residing at the ER provide precursors of high-value molecules, such as monoterpene indole alkaloids and menthol. The peroxisomal GPP pool can also be used for OA prenylation leading to CBGA, the common precursor of various cannabinoids. For further explanation of the steps and pathways, please refer to the legend embedded in the figure. HMG-CoA: 3-hydroxy-3-methylglutaryl-CoA A.
